Reaction: Guanine <-> Guanine (SABIO-RK)

Escherichia coli: enzyme, ghxP (P0AF52). Source: Functional identification of the hypoxanthine/guanine transporters YjcD and YgfQ and the adenine transporters PurP and YicO of Escherichia coli K-12 (PMID 24214977).
  - Guanine => Guanine; rate law Michaelis-Menten; recombinant; pH 7.5, 25 °C; Km(Guanine) 1.6e-06 ± 2e-07 M, Vmax 6.667e-08 ± 5e-09 mol s^-1 g^-1, Vmax/Km(Guanine) 0.04167 l g^-1 s^-1, concentration(unknown compound) 0.7 mg/ml, concentration(Guanine) 1e-07 to 4e-05 M
  - Guanine => Guanine
Escherichia coli: enzyme, ghxQ (Q46817). Source: Functional identification of the hypoxanthine/guanine transporters YjcD and YgfQ and the adenine transporters PurP and YicO of Escherichia coli K-12 (PMID 24214977).
  - Guanine => Guanine; rate law Michaelis-Menten; recombinant; pH 7.5, 25 °C; concentration(Guanine) 1e-07 to 4e-05 M, Vmax/Km(Guanine) 0.03148 l g^-1 s^-1, Vmax 5.667e-08 ± 1.667e-09 mol s^-1 g^-1, Km(Guanine) 1.8e-06 ± 1e-07 M, concentration(unknown compound) 0.7 mg/ml
Rattus norvegicus:
  - Guanine => Guanine; rate law Michaelis-Menten; 18 °C; Vmax 4.167e-12 mol/s, concentration(Guanine) 2e-06 to 0.003 M, Km(Guanine) 9e-06 M
  - Guanine => Guanine; rate law Michaelis-Menten; 18 °C; Km(Guanine) 2e-05 M, Vmax 6.667e-12 mol/s